Relations of Homo sapiens PLB1 in Comparative Toxicogenomics Database, through Pathway Commons
This database curates links between chemicals and genes. Its gene-to-gene pairs are inferred by rule, often only because both genes are linked to the same chemical, so the cited papers may not show a direct effect.

PLB1 has its expression controlled by TGFB1 [PMID 30165855].
PLB1 has its state changed by AQP7 [PMID 11972053, 32406909]; AQP9 [PMID 11972053, 19341753, 32406909]; AS3MT [PMID 28537708, 32406909]; CTSL [PMID 23968587, 32406909]; GSTO1 [PMID 16930657, 32406909]; PNP [PMID 12928150, 19248796, 32406909]; SLCO1B1 [PMID 16479312, 32406909].
PLB1 is affected by 17beta-estradiol [PMID 30165855]; 2,2',4,4'-Tetrabromodiphenyl ether [PMID 23146750]; 3,3',4,4',5-pentachlorobiphenyl [PMID 23146750]; Aflatoxin B2 alpha [PMID 30157460]; Mipafox [PMID 36336212]; N(alpha)-methyl-L-tryptophan [PMID 31054353]; aflatoxin B1 [PMID 27153756, 30157460]; all-trans-retinoic acid [PMID 33167477]; arsenite(3-) [PMID 32406909]; benzo[a]pyrene [PMID 27901495]; benzo[e]pyrene [PMID 30157460]; fulvestrant [PMID 31601247]; methapyrilene [PMID 30157460]; sodium arsenite [PMID 34032870]; testosterone [PMID 33359661]; triclosan [PMID 30510588]; tris(2-butoxyethyl) phosphate [PMID 29024780]; valproic acid [PMID 23527032].
PLB1 is in a complex with G3BP1.